Category: Desmosome
Organism: Homo sapiens
Source: UniProt location, location

Members (25):
- CDH1, CDH2, CTNNA3, DSC1, DSC2, DSC3, DSG1, DSG2, DSG3, DSG4, DSP, EVPL, JAM3, JUP, KAZN, KLHL24, PERP, PKP1, PKP2, PKP3, PKP4, PNN, PPL, TCHP, XIRP1